Causal activity model. Organism: Danio rerio.

1. activity of mylpfa [mutant phenotype: PMID 32707087]
   is causally upstream of or within skeletal muscle tissue development [mutant phenotype: PMID 32707087]
Other statements:
- molecular_function
- mylpfa
- skeletal muscle tissue development

Gene products: mylpfa

Model: skeletal muscle tissue development enabled by mylpfa (D. rerio)